hsa-miR-6759-3p
Homo sapiens, miRTarBase

Content: experimentally tested microRNA to target interactions; genes are those of the organism named

Weak evidence from HITS-CLIP, PMID 19536157 (4):
- GTF2H5 (general transcription factor IIH subunit 5)
- C19orf47 (chromosome 19 open reading frame 47)
- SLC4A1AP (solute carrier family 4 member 1 adaptor protein)
- SGCD (sarcoglycan delta)

Weak evidence from HITS-CLIP, PMID 23313552 (2):
KMT2A, ZNF654

Weak evidence from HITS-CLIP, PMID 23824327 (19):
AAK1, ATM, CABP4, CEMIP2, DDR2, DNAAF10, EMP2, FAHD2A, IFI44L, IRGQ, KCNC3, KLHL4, RABGAP1L, RBBP4, RRM2, TENT4B, TRIM65, TRMT10C, ZNF786

Weak evidence from HITS-CLIP, PMID 27418678 (2):
FAM241A, MAPK14

Weak evidence from HITS-CLIP, PMID 28735896 (1):
- PFKFB3 (6-phosphofructo-2-kinase/fructose-2,6-biphosphatase 3)

Weak evidence from PAR-CLIP, PMID 20371350 (1):
- ARPP19 (cAMP regulated phosphoprotein 19)

Weak evidence from PAR-CLIP, PMID 21572407 (2):
RSL24D1, SEC23B

Weak evidence from PAR-CLIP, PMID 22012620 (4):
- MINDY2 (MINDY lysine 48 deubiquitinase 2)
- CLDN11 (claudin 11)
- CENPK (centromere protein K)
- GABPB1 (GA binding protein transcription factor subunit beta 1)

Weak evidence from PAR-CLIP, PMID 22100165 (7):
- ACTR2 (actin related protein 2)
- CAND1 (cullin associated and neddylation dissociated 1)
- CSTF2 (cleavage stimulation factor subunit 2)
- EML6 (EMAP like 6)
- MED21 (mediator complex subunit 21)
- PNKD (PNKD metallo-beta-lactamase domain containing)
- UBE2K (ubiquitin conjugating enzyme E2 K)

Weak evidence from PAR-CLIP, PMID 23446348 (1):
NINJ1

Weak evidence from PAR-CLIP, PMID 23592263 (3):
H2AC12, MRPL18, MRPL52

Weak evidence from PAR-CLIP, PMID 26701625 (1):
- PXN (paxillin)

Weak evidence from PAR-CLIP, PMID 27292025 (4):
DSEL, MXRA8, PHB2, STK25
